# (2S)-Flavan-4-ol
KEGG compound C02345

## Properties
* Formula: C15H14O2
* Exact mass: 226.0994
* Mol weight: 226.27

## Reactions
* (2S)-Flavan-4-ol + NADP+ <=> (2S)-Flavanone + NADPH + H+ (R03827, EC 1.1.1.234)

## Comment
* Generic compound in reaction hierarchy

## Cross-references
* PubChem: 5394
* ChEBI: 15605
* NIKKAJI: J2.736.251F
